Organism: Arabidopsis thaliana

Subunits
Aconitate hydratase 1 (ACO1, UniProt Q42560), EC 4.2.1.3. Catalyzes the isomerization of citrate to isocitrate via cis-aconitate.
Aconitate hydratase 2, mitochondrial (ACO2, UniProt Q9SIB9), EC 4.2.1.3. Catalyzes the isomerization of citrate to isocitrate via cis-aconitate.
Aconitate hydratase 3, mitochondrial (ACO3, UniProt Q94A28), EC 4.2.1.3. Catalyzes the isomerization of citrate to isocitrate via cis-aconitate.

Reactions catalysed
Citric acid <=> cis-Aconitic acid + Water
cis-Aconitic acid + Water <=> Isocitric acid

Enzyme or complex: Aconitate hydratase, mitochondrial